tris(2-butoxyethyl) phosphate
Mus musculus, Comparative Toxicogenomics Database, MeSH C013320

Tris(2-butoxyethyl) phosphate results in increased expression of mRNA:
- Cat, Gpx1, Gpx2, Gss, Gsta1, Hmox1, Sod1, Sod2 (PMID 25808963)

Tris(2-butoxyethyl) phosphate results in increased activity of protein:
- Cat (PMID 25808963)

Tris(2-butoxyethyl) phosphate results in decreased expression of mRNA:
- Cyp11a1 (PMID 25808963)

Interactions in context:
- [tris(2-butoxyethyl) phosphate co-treated with IMOL S-140 co-treated with tri-(2-chloroisopropyl)phosphate co-treated with tris(1,3-dichloro-2-propyl)phosphate co-treated with triphenyl phosphate co-treated with santicizer 148 co-treated with tris(chloroethyl)phosphate co-treated with 2-ethylhexyldiphenylphosphate co-treated with tributyl phosphate] results in decreased expression of ADM mRNA (PMID 33367866)
- [tris(2-butoxyethyl) phosphate co-treated with IMOL S-140 co-treated with tri-(2-chloroisopropyl)phosphate co-treated with tris(1,3-dichloro-2-propyl)phosphate co-treated with triphenyl phosphate co-treated with santicizer 148 co-treated with tris(chloroethyl)phosphate co-treated with 2-ethylhexyldiphenylphosphate co-treated with tributyl phosphate] results in increased expression of ADM2 mRNA (PMID 33367866)
- [tris(2-butoxyethyl) phosphate co-treated with IMOL S-140 co-treated with tri-(2-chloroisopropyl)phosphate co-treated with tris(1,3-dichloro-2-propyl)phosphate co-treated with triphenyl phosphate co-treated with santicizer 148 co-treated with tris(chloroethyl)phosphate co-treated with 2-ethylhexyldiphenylphosphate co-treated with tributyl phosphate] results in decreased expression of APLNR mRNA (PMID 33367866)
- [tris(2-butoxyethyl) phosphate co-treated with IMOL S-140 co-treated with tri-(2-chloroisopropyl)phosphate co-treated with tris(1,3-dichloro-2-propyl)phosphate co-treated with triphenyl phosphate co-treated with santicizer 148 co-treated with tris(chloroethyl)phosphate co-treated with 2-ethylhexyldiphenylphosphate co-treated with tributyl phosphate] results in increased expression of ASNS mRNA (PMID 33367866)
- [tris(2-butoxyethyl) phosphate co-treated with IMOL S-140 co-treated with tri-(2-chloroisopropyl)phosphate co-treated with tris(1,3-dichloro-2-propyl)phosphate co-treated with triphenyl phosphate co-treated with santicizer 148 co-treated with tris(chloroethyl)phosphate co-treated with 2-ethylhexyldiphenylphosphate co-treated with tributyl phosphate] results in increased expression of ATF4 mRNA (PMID 33367866)
- [tris(2-butoxyethyl) phosphate co-treated with IMOL S-140 co-treated with tri-(2-chloroisopropyl)phosphate co-treated with tris(1,3-dichloro-2-propyl)phosphate co-treated with triphenyl phosphate co-treated with santicizer 148 co-treated with tris(chloroethyl)phosphate co-treated with 2-ethylhexyldiphenylphosphate co-treated with tributyl phosphate] results in decreased expression of C3AR1 mRNA (PMID 33367866)
- [tris(2-butoxyethyl) phosphate co-treated with IMOL S-140 co-treated with tri-(2-chloroisopropyl)phosphate co-treated with tris(1,3-dichloro-2-propyl)phosphate co-treated with triphenyl phosphate co-treated with santicizer 148 co-treated with tris(chloroethyl)phosphate co-treated with 2-ethylhexyldiphenylphosphate co-treated with tributyl phosphate] results in decreased expression of CDH5 mRNA (PMID 33367866)
- [tris(2-butoxyethyl) phosphate co-treated with IMOL S-140 co-treated with tri-(2-chloroisopropyl)phosphate co-treated with tris(1,3-dichloro-2-propyl)phosphate co-treated with triphenyl phosphate co-treated with santicizer 148 co-treated with tris(chloroethyl)phosphate co-treated with 2-ethylhexyldiphenylphosphate co-treated with tributyl phosphate] results in decreased expression of COL10A1 mRNA (PMID 33367866)
- [tris(2-butoxyethyl) phosphate co-treated with IMOL S-140 co-treated with tri-(2-chloroisopropyl)phosphate co-treated with tris(1,3-dichloro-2-propyl)phosphate co-treated with triphenyl phosphate co-treated with santicizer 148 co-treated with tris(chloroethyl)phosphate co-treated with 2-ethylhexyldiphenylphosphate co-treated with tributyl phosphate] results in decreased expression of COL13A1 mRNA (PMID 33367866)
- [tris(2-butoxyethyl) phosphate co-treated with IMOL S-140 co-treated with tri-(2-chloroisopropyl)phosphate co-treated with tris(1,3-dichloro-2-propyl)phosphate co-treated with triphenyl phosphate co-treated with santicizer 148 co-treated with tris(chloroethyl)phosphate co-treated with 2-ethylhexyldiphenylphosphate co-treated with tributyl phosphate] results in decreased expression of COL24A1 mRNA (PMID 33367866)
- [tris(2-butoxyethyl) phosphate co-treated with IMOL S-140 co-treated with tri-(2-chloroisopropyl)phosphate co-treated with tris(1,3-dichloro-2-propyl)phosphate co-treated with triphenyl phosphate co-treated with santicizer 148 co-treated with tris(chloroethyl)phosphate co-treated with 2-ethylhexyldiphenylphosphate co-treated with tributyl phosphate] results in decreased expression of CSF1R mRNA (PMID 33367866)
- [tris(2-butoxyethyl) phosphate co-treated with IMOL S-140 co-treated with tri-(2-chloroisopropyl)phosphate co-treated with tris(1,3-dichloro-2-propyl)phosphate co-treated with triphenyl phosphate co-treated with santicizer 148 co-treated with tris(chloroethyl)phosphate co-treated with 2-ethylhexyldiphenylphosphate co-treated with tributyl phosphate] results in increased expression of CTH mRNA (PMID 33367866)
- [tris(2-butoxyethyl) phosphate co-treated with IMOL S-140 co-treated with tri-(2-chloroisopropyl)phosphate co-treated with tris(1,3-dichloro-2-propyl)phosphate co-treated with triphenyl phosphate co-treated with santicizer 148 co-treated with tris(chloroethyl)phosphate co-treated with 2-ethylhexyldiphenylphosphate co-treated with tributyl phosphate] results in increased expression of DDIT3 mRNA (PMID 33367866)
- [tris(2-butoxyethyl) phosphate co-treated with IMOL S-140 co-treated with tri-(2-chloroisopropyl)phosphate co-treated with tris(1,3-dichloro-2-propyl)phosphate co-treated with triphenyl phosphate co-treated with santicizer 148 co-treated with tris(chloroethyl)phosphate co-treated with 2-ethylhexyldiphenylphosphate co-treated with tributyl phosphate] results in increased expression of FGF21 mRNA (PMID 33367866)
- [tris(2-butoxyethyl) phosphate co-treated with IMOL S-140 co-treated with tri-(2-chloroisopropyl)phosphate co-treated with tris(1,3-dichloro-2-propyl)phosphate co-treated with triphenyl phosphate co-treated with santicizer 148 co-treated with tris(chloroethyl)phosphate co-treated with 2-ethylhexyldiphenylphosphate co-treated with tributyl phosphate] results in increased expression of FLCN mRNA (PMID 33367866)
- GCLM protein results in decreased susceptibility to tris(2-butoxyethyl) phosphate (PMID 25797475)
- [tris(2-butoxyethyl) phosphate co-treated with IMOL S-140 co-treated with tri-(2-chloroisopropyl)phosphate co-treated with tris(1,3-dichloro-2-propyl)phosphate co-treated with triphenyl phosphate co-treated with santicizer 148 co-treated with tris(chloroethyl)phosphate co-treated with 2-ethylhexyldiphenylphosphate co-treated with tributyl phosphate] results in increased expression of GDF15 mRNA (PMID 33367866)
- [tris(2-butoxyethyl) phosphate co-treated with IMOL S-140 co-treated with tri-(2-chloroisopropyl)phosphate co-treated with tris(1,3-dichloro-2-propyl)phosphate co-treated with triphenyl phosphate co-treated with santicizer 148 co-treated with tris(chloroethyl)phosphate co-treated with 2-ethylhexyldiphenylphosphate co-treated with tributyl phosphate] results in increased expression of PCK2 mRNA (PMID 33367866)
- [tris(2-butoxyethyl) phosphate co-treated with IMOL S-140 co-treated with tri-(2-chloroisopropyl)phosphate co-treated with tris(1,3-dichloro-2-propyl)phosphate co-treated with triphenyl phosphate co-treated with santicizer 148 co-treated with tris(chloroethyl)phosphate co-treated with 2-ethylhexyldiphenylphosphate co-treated with tributyl phosphate] results in decreased expression of PTPRB mRNA (PMID 33367866)
- [tris(2-butoxyethyl) phosphate co-treated with IMOL S-140 co-treated with tri-(2-chloroisopropyl)phosphate co-treated with tris(1,3-dichloro-2-propyl)phosphate co-treated with triphenyl phosphate co-treated with santicizer 148 co-treated with tris(chloroethyl)phosphate co-treated with 2-ethylhexyldiphenylphosphate co-treated with tributyl phosphate] results in decreased expression of RUNX2 mRNA (PMID 33367866)
- [tris(2-butoxyethyl) phosphate co-treated with IMOL S-140 co-treated with tri-(2-chloroisopropyl)phosphate co-treated with tris(1,3-dichloro-2-propyl)phosphate co-treated with triphenyl phosphate co-treated with santicizer 148 co-treated with tris(chloroethyl)phosphate co-treated with 2-ethylhexyldiphenylphosphate co-treated with tributyl phosphate] results in decreased expression of RUNX3 mRNA (PMID 33367866)
- [tris(2-butoxyethyl) phosphate co-treated with IMOL S-140 co-treated with tri-(2-chloroisopropyl)phosphate co-treated with tris(1,3-dichloro-2-propyl)phosphate co-treated with triphenyl phosphate co-treated with santicizer 148 co-treated with tris(chloroethyl)phosphate co-treated with 2-ethylhexyldiphenylphosphate co-treated with tributyl phosphate] results in decreased expression of SMPD3 mRNA (PMID 33367866)
- [tris(2-butoxyethyl) phosphate co-treated with IMOL S-140 co-treated with tri-(2-chloroisopropyl)phosphate co-treated with tris(1,3-dichloro-2-propyl)phosphate co-treated with triphenyl phosphate co-treated with santicizer 148 co-treated with tris(chloroethyl)phosphate co-treated with 2-ethylhexyldiphenylphosphate co-treated with tributyl phosphate] results in decreased expression of SP7 mRNA (PMID 33367866)
- [tris(2-butoxyethyl) phosphate co-treated with IMOL S-140 co-treated with tri-(2-chloroisopropyl)phosphate co-treated with tris(1,3-dichloro-2-propyl)phosphate co-treated with triphenyl phosphate co-treated with santicizer 148 co-treated with tris(chloroethyl)phosphate co-treated with 2-ethylhexyldiphenylphosphate co-treated with tributyl phosphate] results in increased expression of TRIB3 mRNA (PMID 33367866)

Effects on cell and tissue processes:
- tris(2-butoxyethyl) phosphate results in decreased cell population proliferation, in Testis, Leydig Cells, Cell Line (PMID 25808963)
- [tris(2-butoxyethyl) phosphate co-treated with IMOL S-140 co-treated with tri-(2-chloroisopropyl)phosphate co-treated with tris(1,3-dichloro-2-propyl)phosphate co-treated with triphenyl phosphate co-treated with santicizer 148 co-treated with tris(chloroethyl)phosphate co-treated with 2-ethylhexyldiphenylphosphate co-treated with tributyl phosphate] results in decreased endochondral ossification, in Limb Buds, Cells, Cultured (PMID 33367866)
- tris(2-butoxyethyl) phosphate results in decreased glutathione biosynthetic process, in Testis, Leydig Cells, Cell Line (PMID 25808963)
- tris(2-butoxyethyl) phosphate results in increased glutathione peroxidase activity, in Testis, Leydig Cells, Cell Line (PMID 25808963)
- tris(2-butoxyethyl) phosphate results in decreased glutathione transferase activity, in Testis, Leydig Cells, Cell Line (PMID 25808963)
- tris(2-butoxyethyl) phosphate results in increased superoxide dismutase activity, in Testis, Leydig Cells, Cell Line (PMID 25808963)
- tris(2-butoxyethyl) phosphate results in decreased testosterone secretion, in Testis, Leydig Cells, Cell Line (PMID 25808963)
